MNXR186003: fusicocca-2,10(14)-diene 8-hydroxylase

Reaction: fusicocca-2,10(14)-diene-8beta-ol + Flavin + H2O = fusicocca-2,10(14)-diene + Reduced flavin + O2
Not balanced or not checked.
Compounds:
- fusicocca-2,10(14)-diene-8beta-ol (MNXM148248; metacycM:CPD-16826), C20H32O, charge 0, SMILES CC1=C2C[C@@]3(C)CCC(C(C)C)=C3CC(O)[C@H](C)[C@@H]2CC1
- Flavin (MNXM729101; seedM:cpd11630), C12H9N4O2*, charge 0, SMILES [*]N1C2=CC(C)=C(C)C=C2N=C2C(=O)NC(=O)N=C21
- H2O (WATER; mnx:WATER), H2O, charge 0, SMILES [H]O[H]
- fusicocca-2,10(14)-diene (MNXM3992; chebi:52463), C20H32, charge 0, SMILES CC1=C2C[C@@]3(C)CCC(C(C)C)=C3CC[C@H](C)[C@@H]2CC1
- Reduced flavin (MNXM728242; seedM:cpd21035), C12H11N4O2*, charge 0, SMILES [*]N1C2=CC(C)=C(C)C=C2NC2C(=O)NC(=O)N=C21
- O2 (MNXM735438; chebi:15379), O2, charge 0, SMILES O=O

The same reaction in each source database:
- ModelSEED rxn44921 (fusicocca-2,10(14)-diene 8-hydroxylase): O2 + Fusicocca-2,10(14)-diene + Reduced flavin = H2O + H+ + Flavin + fusicocca-2,10(14)-diene-8beta-ol
